caffeine degradation II (MetaCyc pathway; reactions matched in BKMS-react)

- no enzyme assigned: caffeine = 1,3,7-trimethylurate
   note: This reaction has not been characterized. The enzymes catalyzing it are not known, and it can not be balanced for the times being |CITS: [12009315][18068204]|.; natural substrates
   ids: MetaCyc RXN-11548
- no enzyme assigned: 1,3,7-trimethylurate + methylated methyl donor = 1,3,7,9-tetramethylurate + demethylated methyl donor
   note: natural substrates, generic
   ids: MetaCyc RXN-11549
- no enzyme assigned: 1,3,7,9-tetramethylurate = O(2),1,7,9-tetramethylurate
   note: natural substrates
   ids: MetaCyc RXN-11550
- no enzyme assigned: O(2),1,7,9-tetramethylurate + demethylated methyl donor = O(2),1,9-trimethylurate + methylated methyl donor
   note: natural substrates, generic
   ids: MetaCyc RXN-11551
Gene names in square brackets are Swiss-Prot proteins with that EC number.